# 5,6,7,8-Tetrahydro-2-naphthoic acid
KEGG compound C14111

[Properties]
* Formula: C11H12O2
* Exact mass: 176.0837
* Mol weight: 176.21

[Reactions]
* 2-Naphthoic acid <=> 5,6,7,8-Tetrahydro-2-naphthoic acid (R06898)
* 5,6,7,8-Tetrahydro-2-naphthoic acid <=> Decahydro-2-naphthoic acid (R06899)
* 5,6,7,8-Tetrahydro-2-naphthoic acid <=> cis-2-Carboxycyclohexyl-acetic acid (R06900)
* Tetralin <=> 5,6,7,8-Tetrahydro-2-naphthoic acid (R06901)

[Pathways]
* Naphthalene degradation (map00626)
* Microbial metabolism in diverse environments (map01120)

[Cross-references]
* CAS: 1131-63-1
* PubChem: 854347
* ChEBI: 34447
* PDB-CCD: NY5[PDBj]
* J-GLOBAL: J203.377A
